A compound

## Properties
Formula: C18H20O3
Exact mass: 284.1412
Mol weight: 284.35

## Reactions
this compound + Oxygen + Reduced acceptor <=> (+)-3'-Hydroxylarreatricin + Acceptor + H2O (R10193, EC 1.14.99.47)

This compound is (+)-Larreatricin.
KEGG compound C20430

## Cross-references
PubChem: 163312167
